Megalomicin A <=> Megalomicin C1
KEGG reaction R06504

## Equation
Megalomicin A <=> Megalomicin C1

## Compounds
  Megalomicin A (C11985, C44H80N2O15)
  Megalomicin C1 (C11987, C48H84N2O17)

## Substrate-product pairs
  Megalomicin A / Megalomicin C1 (RC01530)

## Pathways
  Biosynthesis of 12-, 14- and 16-membered macrolides (map00522)
  Biosynthesis of secondary metabolites (map01110)

## Orthologs
  mycarose O-acyltransferase (megY, K15999)

## Comment
  mycarose O-acyltransferase,MegY
